One subsystem of OptFlux repository model iVW583, a genome-scale metabolic model of an organism that the file does not name: 12 reactions and 11 genes.

- UROCANATE -> ODHIMP in the cytoplasm. urocanate hydratase (EC 4.2.1.49), encoded by Contig1993.orf1.
- ODHIMP -> FORGLU in the cytoplasm. imidazolonepropionase (EC 3.5.2.7), encoded by Contig2021.orf12.
- ATP + PRPP <-> PPI + PRBATP in the cytoplasm. ATP phosphoribosyltransferase (EC 2.4.2.17), encoded by G_0021.
- PRBATP -> PPI + PRBAMP in the cytoplasm. phosphoribosyl-ATP diphosphatase (EC 3.6.1.31), encoded by Contig1132.orf3.
- PRBAMP -> PRFP in the cytoplasm. phosphoribosyl-AMP cyclohydrolase (EC 3.5.4.19), encoded by Contig1132.orf3.
- PRFP -> PRLP in the cytoplasm. 1-(5-phosphoribosyl)-5-[(5-phosphoribosylamino)methylideneamino]imidazole-4-carboxamide isomerase (EC 5.3.1.16), encoded by G_0022.
- GLN + PRLP -> AICAR + DIMGP + GLU in the cytoplasm. amidotransferase (EC 2.4.2.-), encoded by G_0023.
- DIMGP -> IMACP in the cytoplasm. imidazoleglycerol-phosphate dehydratase (EC 4.2.1.19), encoded by Contig474.orf1.
- GLU + IMACP -> AKG + HISOLP in the cytoplasm. histidinol-phosphate transaminase (EC 2.6.1.9), encoded by Contig945.orf2.
- HISOLP -> HISOL + PI in the cytoplasm. histidinol-phosphatase (EC 3.1.3.15), encoded by G_0024.
- HISOL + 2 NAD -> HIS + 2 NADH in the cytoplasm. histidinol dehydrogenase (EC 1.1.1.23), encoded by Contig1154.orf2.
- GLU + IMACP -> AKG + HISOLP in the cytoplasm. histidinol-phosphate transaminase (EC 2.6.1.9), encoded by Contig1154.orf1.

Genes: Contig945.orf2, Contig1132.orf3, Contig1154.orf1, Contig1154.orf2, Contig1993.orf1, Contig2021.orf12, G_0021, G_0022, G_0023, Contig474.orf1, G_0024

Subsystem: Histidine metabolism